Reaction: Methionyl-Glycyl-Arginine (MNXM744796) [side 1] = Methionyl-Glycyl-Arginine (MNXM744796) [side 2]
Mass and charge balanced. Transport between compartments.
Compounds:
- Methionyl-Glycyl-Arginine (MNXM744796; biggM:metglyarg), C13H27N6O4S, charge 1, SMILES CSCC[C@@H](N)C(=O)NCC(=O)N[C@H](CCCNC(N)=[NH2+])C(=O)O

The same reaction in each source database:
- BiGG: Methionyl-Glycyl-Arginine [model boundary] = Methionyl-Glycyl-Arginine [extracellular]

Names: Exchange of MetGlyArg

Source identifiers: BiGG EX_metglyarg_e
MetaNetX MNXR156925
